Caption: Proposed pathway for degradation of fenvalerate by strain CD-9
Paper: Biodegradation and metabolic pathway of fenvalerate by Citrobacter freundii CD-9. Jie Tang, et al. AMB Express. 2020;10:194. PMC7599292, Fig. 6
Pathway figure: Proposed pathway for degradation of fenvalerate by strain CD-9
